Kinetic measurements of one enzymatic reaction
Calystegia sepium: putrescine N-methyltransferase (EC 2.1.1.53).
  - forward direction; rate law Ordered Bi Bi; recombinant; pH 9, 30 °C; kcat 0.16 s^-1, Vmax 4.118e-06 katal g^-1, Km(Putrescine) 0.00012 M, concentration(unknown compound) 0.002 mg/ml
  - forward direction; rate law Ordered Bi Bi; recombinant; pH 9, 30 °C; kcat 0.086 s^-1, Vmax 2.5e-06 katal g^-1, concentration(unknown compound) 0.002 mg/ml
Datura innoxia: putrescine N-methyltransferase (EC 2.1.1.53).
  - forward direction; rate law Ordered Bi Bi; recombinant; pH 9, 30 °C; Vmax 1e-05 katal g^-1, kcat 0.383 s^-1, concentration(unknown compound) 0.002 mg/ml
  - forward direction; rate law Ordered Bi Bi; recombinant; pH 9, 30 °C; concentration(unknown compound) 0.002 mg/ml, Vmax 9.34e-06 katal g^-1, kcat 0.359 s^-1
Datura stramonium: putrescine N-methyltransferase (EC 2.1.1.53), PMT (Q70EW6). Source: Putrescine N-methyltransferases--a structure-function analysis (PMID 17221359).
  - forward direction; tissue root; rate law Ordered Bi Bi; recombinant; pH 9, 30 °C; concentration(unknown compound) 0.002 mg/ml, kcat 0.388 s^-1, Km(Putrescine) 0.000281 M, Vmax 1.003e-05 katal g^-1
Hyoscyamus niger: putrescine N-methyltransferase (EC 2.1.1.53), HnPMT (Q9XJ41). Source: Engineering tropane biosynthetic pathway in Hyoscyamus niger hairy root cultures (PMID 15084741).
  - forward direction
  - forward direction; tissue root
Physalis divaricata: putrescine N-methyltransferase (EC 2.1.1.53).
  - forward direction; rate law Ordered Bi Bi; recombinant; pH 9, 30 °C; Vmax 5.128e-06 katal g^-1, kcat 0.198 s^-1, concentration(unknown compound) 0.002 mg/ml
Solanum dulcamara: putrescine N-methyltransferase (EC 2.1.1.53), pmt (B1VK31). Source: Putrescine N-methyltransferases--a structure-function analysis (PMID 17221359).
  - forward direction; tissue root; rate law Ordered Bi Bi; recombinant; pH 9, 30 °C; Km(Putrescine) 169, concentration(unknown compound) 0.002 mg/ml, kcat 0.047 s^-1, Vmax 1.2e-06 katal g^-1
Solanum lycopersicum: putrescine N-methyltransferase (EC 2.1.1.53), pmt (Q2KTH4). Source: Putrescine N-methyltransferases--a structure-function analysis (PMID 17221359).
  - forward direction; tissue root; rate law Ordered Bi Bi; recombinant; pH 9, 30 °C; concentration(unknown compound) 0.002 mg/ml, Vmax 4.943e-06 katal g^-1, kcat 0.19 s^-1, Km(Putrescine) 0.000113 M

Reaction: S-Adenosyl-L-methionine + Putrescine <-> S-Adenosyl-L-homocysteine + N-Methylputrescine (SABIO-RK)